Causal activity model. Organism: Danio rerio.

1. activity of lhx4 [mutant phenotype: PMID 39000439]
   is causally upstream of or within pituitary gland development [mutant phenotype: PMID 39000439]

Gene products: lhx4

Model: Pituitary gland development enabled by lhx4 Drer